Fulvestrant (part 1 of 19)
Homo sapiens, Comparative Toxicogenomics Database, MeSH D000077267

Fulvestrant results in increased methylation of gene:
- ABCB5, ABCC11, ABHD16A, ABRACL, ACO1, ACOT7, ACSL1, ACTA1, ADAM9, ADAMTSL1, ADARB2, ADGRA3, ADK, ADO, AFG1L, AGK, AGO2, AIFM2, AKIRIN1, ALDH3B1, ALOX12P2, AMOTL2, ANAPC16, ANAPC2, ANGPTL5, ANK3, ANKLE2, ANKRD34C-AS1, ANKS1B, ANO1, APOC4-APOC2, ARFGEF1, ARFRP1, ARHGAP20, ARHGAP42, ARHGEF26, ARHGEF38, ARHGEF9, ARMC3, ARMH4, ARVCF, ASAP3, ASB10, ASB4, ATG16L1, ATP11A, ATP2A3, ATP6V1G2-DDX39B, ATXN1, ATXN2, AUTS2, BANP, BAZ1A, BCL11A, BEND4, BIRC3, BLTP3A, BMERB1, BNIP2, BNIP3L, BRPF3, C10orf143, C11orf96, C12orf71, C16orf46, C16orf90, C19orf44, C19orf84, C1orf185, C2, C6orf132, C6orf47, C9, CABLES2, CACNA1C, CACNA2D3, CACTIN, CALHM4, CALN1, CAMK2N1, CAMSAP1, CAMTA1, CARD11, CARMIL2, CASP10, CBFA2T3, CBLN1, CCDC180, CCPG1, CD22, CD247, CD70, CD81, CDC14A, CDH16, CDK10, CDKN2A-AS1, CEACAM16, CEBPD, CELF2, CELSR1, CEP170B, CFAP100, CFAP418-AS1, CFAP74, CH25H, CHAT, CHLSN, CHN2, CHRD, CHRNA4, CHURC1-FNTB, CIB1, CIMIP2C, CKMT2, CLRN3, CNTNAP2, COA4, COL16A1, COL18A1, COL6A2, CPE, CPNE7, CRISPLD1, CRTC3, CRY2, CSMD2, CSNK1E, CSRNP3, CTNNAL1, CTPS2, CUEDC1, CUX2, CYB5D1, CYB5R2, CYP2C18, CYP39A1, DAB1, DAXX, DCAF15, DDN, DDX31, DDX39A, DDX56, DENND2A, DEPTOR, DET1, DIDO1, DKK3, DNAH17 (PMID 31601247)
- DNAJA1, DOCK10, DOCK11, DOK2, DPYSL3, DRGX, DST, DYNC1H1, DYTN, DZIP1, EDC4, EDNRA, EFHB, EFHC1, EFHD2, EGFEM1P, EGR4, EHD4, ELF2, ELOA, ENTREP2, EPC1, EPHB6, EPS8L3, ERBIN, ERI3, ERVK13-1, ESYT3, EXOC3L2, FAF1, FAM163A, FARP1, FBLN1, FBLN7, FBRSL1, FGF13, FHL2, FIGNL2, FLT3, FOXB2, FOXP3, FREM1, FRMD3, FRRS1, FSTL1, FTSJ1, GAA, GABBR1, GABRR2, GAL3ST4, GALNT14, GALNT5, GFY, GGA1, GLYCTK, GNB5, GOT2, GPHN, GRB10, GRID1, GRID2IP, GRIN3A, GRINA, GRTP1, GSDME, GTF3C1, GULP1, GUSBP5, GXYLT1, H2BC14, HAP1, HCAR1, HDAC4, HDAC8, HEG1, HEMK2, HES4, HIBADH, HIPK3, HMBOX1, HMGCS1, HMGN2P46, HSD3B1, HTR5A, HYCC1, IFT140, IGF2BP1, IGF2BP2, IGFBP3, IL1R1, IMPACT, INF2, INMT-MINDY4, INSC, IPO4, IPO5, ISM1, ISOC2, ITGB7, ITIH1, ITPR2, ITPRID1, JSRP1, JUP, KATNAL1, KCNJ6, KCNMA1, KDM5A, KIAA0586, KIAA1328, KIT, KLRC2, KRT18, KRT26, KRTAP2-1, KY, LAMA5, LARGE2, LASP1, LCK, LGALS4, LGR4, LHPP, LINC00466, LINC00620, LINC00887, LINC03103, LMAN1L, LMCD1-AS1, LMNTD2, LOXL1-AS1, LPIN2, LPP, LRBA, LRP3, LUZP1, LYN, LYRM4, MACF1, MARK4, MAST4, MAX, MB21D2, MCF2L2, MED12, MEGF6, MEIS1-AS3, MEP1A, METRNL, MFSD2A (PMID 31601247)
- MFSD6, MIER2, MIR34A, MIR517B, MIR548H3, MLLT10, MOB1B, MOV10, MSC, MSL2, MUC12, MUC21, MUC5B, MUCL3, MYOM2, NBEAL2, NCAPD3, NCOA4, NCOR2, NDFIP1, NDUFB2, NECAB3, NEFM, NEK5, NHLRC3, NID2, NIPAL3, NLGN2, NOL4L, NPAS3, NR2C1, NRCAM, NRG1, NRG2, NRG3, NTNG2, NTRK3, NUAK1, NUBPL, NUP153, NYAP2, OBP2A, OGDH, ONECUT2, OR12D3, OR2AK2, OR7A17, OR7E37P, PABPC1L, PABPC3, PACC1, PALM3, PAMR1, PAN2, PAQR5, PBX3, PCDHGA1, PCGF3, PDE11A, PDIA6, PFKP, PGC, PHAF1, PHF12, PHF20, PHF21B, PHLDB2, PI4KA, PICALM, PIEZO1, PIGS, PIK3AP1, PIK3CB, PKD1L1, PLA2G4F, PLB1, PLEC, PLEKHA7, PLEKHH3, PLK3, PLRG1, PODN, POU2AF2, POU2F3, PPIL1, PPM1F, PPP2R2A, PRDM13, PRRC2A, PRRC2C, PRSS23, PSIP1, PSMB8, PTEN, PTPN5, PTPRN2, PTPRO, RABGAP1L, RAD17, RALBP1, RBPJ, RD3L, RDH12, RELN, RERE, RFPL1S, RGL1, RGMA, RGS12, RGS20, RNF103, RNF207, RNF220, RNF44, ROCK2, ROR1, RORA, RPRD1B, RPS7, RPTOR, RSPO3, RTN4R, RTN4RL1, S100A3, SAFB, SAP18, SBF2, SBNO2, SCAMP4, SCN11A, SCN1A, SDK1, SEL1L2, SEMA3B, SEMA3C, SERINC5, SERPINB7, SERTAD4BP, SFSWAP, SGCD, SGIP1, SGPP2, SH3D19, SH3YL1, SHROOM2, SIGLEC6, SIK3, SLC25A3P1, SLC25A47, SLC2A8 (PMID 31601247)
- SLC2A9, SLC30A8, SLC34A2, SLC35A3, SLC38A1, SLC38A10, SLC52A1, SLC6A6, SLC9D1, SLIT2, SMAD3, SMG6, SNAP23, SNAPC2, SNCAIP, SNORC, SNRPG, SNX8, SOX2-OT, SOX6, SPMAP2, SPTB, ST3GAL6, ST6GALNAC4, STIMATE, STK17B, STK25, STK38, SUV39H1, SVIL, SVOPL, SYNE1, SYTL2, TACC2, TAF1L, TAF4B, TAF6L, TAPBP, TBC1D1, TBCD, TBCEL, TBL1XR1, TCF4, TEC, TENM4, TENT5B, TEX26-AS1, TLK1, TM4SF1, TMC1, TMEM168, TMEM182, TMEM266, TMEM51, TMEM62, TMEM89, TMTC1, TNRC6B, TNS3, TNXB, TOB1, TP63, TP73, TPK1, TPM4, TPO, TPRG1, TRAP1, TRIM10, TRIM2, TRIM4, TRMT10B, TRMT13, TRRAP, TSC22D2, TSG101, TTC12, TTYH1, TUBA1C, TUNAR, UGT1A10, UGT3A1, USP31, USP7, VEZF1, VOPP1, WDR24, WDR81, WDTC1, YAP1, ZDHHC23, ZFPM2, ZFTRAF1, ZFYVE28, ZIC2, ZMIZ1, ZNF212, ZNF224, ZNF25, ZNF311, ZNF395, ZNF542P, ZNF573, ZNF592, ZNF814, ZPLD1 (PMID 31601247)

Fulvestrant results in decreased methylation of gene:
- LMTK1, ACKR3, ADA, ADGRL2, ADGRL3, AGBL1, AIFM1, AK8, ANKH, AP4S1, ASB3, ATP10A, ATP1B4, ATXN7, B4GALNT3, BNC1, BOC, C1D, C4orf33, CA11, CCDC102B, CCDC144A, CCDC149, CCDC18, CDHR1, CDO1, CERKL, CHID1, CLDN17, CLDN2, CLN8, CLNK, CMTM7, COL26A1, COLCA1, CRLS1, CRYBB3, CSMD1, CTC1, CTNND1, CXXC1, CYP4V2, DIP2A, DMD, DPP6, DUSP16, DUSP19, DUSP21, DYRK1A, EIF5A2, ELMO1, EN1, ENPP5, ENTPD1-AS1, EPS8L1, ERGIC1, ERMAP, EXPH5, EYA1, F11R, FAAH2, FAM13A, FAM53B, FAM78A, FASLG, FBXL21P, FBXO28, FHOD3, FLNC, FSTL5, FUT8, GABRA5, GASK1B, GRAMD4, GRIA3, GRIK4, GTF2H4, HAPLN2, HDAC9, HMGN1, IFI30, IHH, IL17B, IL1RAPL1, ITFG1, KANSL3, KAT6A, KBTBD8, KCNIP4, KCNJ2, L3MBTL1, LGI2, LHFPL5, LINC00474, LINC00578, LINC00923, LINC00941, LINC01289, LINC02774, LRRFIP1, LTK, MACC1, MAEL, MAGI1, MAGI2, MAMLD1, MAP7D1, MIA2-AS1, MIR134, MRPS9, MRTFB, MS4A4A, MXRA5, NADK2, NAV3, NDUFA10, NEK11, NRXN1, NTM, OLFM3, OPN5, OR1C1, OR4S2, OR5T1, OR8B4, OR8J1, OR8J3, PAQR8, PBRM1, PCDH17, PDE4D, PDGFRA, PEX5L, PIK3R5, PIP5K1C, PLCL1, POLR2L, PPP1R18, PRDM16, RASGRF2, RFWD3, RGS17, RNF146, ROBO2, RPS6KA2, RUNX1, RXRG, SANBR, SATB1, SCAND3 (PMID 31601247)
- SCN3B, SEM1, SGCZ, SHISA6, SIX3, SLBP, SLC12A1, SLC2A10, SLC9A5, SMARCAL1, SNORD115-32, SNTB1, SNX19, SPATS1, SPOCK3, SRCIN1, STAU2, STC1, STEAP2, SWAP70, TCEA1, TCHH, TECTA, TFAP2D, TLL1, TNFRSF4, TNRC18, TRIM62, TSPAN18, TTI2, TYR, UBASH3B, UCK1, VGLL4, VPS26B, VWA8, WDFY3, WDR38, YBX2, ZNF253, ZNF300P1, ZNF345, ZNF385B, ZNF496 (PMID 31601247)

Fulvestrant results in decreased expression of mRNA:
- AHNAK, ASNS, AURKA, CBX1, CENPA, CLSTN1, COPB2, DDX21, DDX3Y, DHX9, DNAJA1, EIF2S1, EIF5, ELOB, ELOVL5, FLNC, FYTTD1, GOLGA5, HMGB1, HNRNPA2B1, HNRNPH1, HNRNPU, HSP90AB1, HSP90B1, HSPA4, HSPA8, HSPD1, IFRD1, ILRUN, IQGAP1, KIF20A, KPNA2, KPNB1, MATR3, MGP, NARS1, NCAPH, NUCLEOLIN, NPM1, NUS1, PCLAF, POLR2B, PPM1D, PRKDC, PSMD14, PSMD6, PSME4, RACGAP1, RAP1A, RBBP7, RPL6, RRM1, SFPQ, SLC26A2, SLC39A6, SON, SRSF1, STAT1, STK26, STMN1, TAF9, TARS1, THBS2, TMPO, TNPO1, TOP1, TOP2B, TRAK2, TXNRD1, UNG, USP32, XPO1, XRCC5 (PMID 16514628)
- ABHD2, CA12, CD44, CXCL12, EGR3, FHL2, FOXC1, JAK2, MICAL2, MYB, MYBL1, NMRK1, OLFM1, PDZK1, PLAUR, PRSS23, PTGES, RAPGEFL1, RBBP8, RCL1, RET, SGK1, SGK3, SIAH2, SLC7A5, SMOX, SVIL, TFAP2C, WWC1 (PMID 26865669)
- ADORA1, AP3B1, C3, CAV1, CTBP1, EBAG9, ERBB3, GREB1, KLK3, LPL, LTBP1, MED1, MTA1, NR0B2, NRIP1, NRP1, PELP1, PHB2, PRC1, RARA, SOCS3, TGFB3, VDR, VEGFA, WNT4 (PMID 31646340)
- AURKB, BIRC5, BUB1, BUB1B, CCNB2, CCNE2, CDC20, CDK1, DNMT1, ESPL1, FBXO5, FOXM1, IL17RB, MAD2L1, NDC80, NEK2, NME1, RAD51, TCF19, TIMELESS, TTK, ZWINT (PMID 19016759)
- ABCC5, CCNA2, CSTA, FOS, IGFBP4, IRS1, MYC, PCNA, WNT2 (PMID 15072547)
- CSF3, DEPP1, HMOX1, NFKBIA (PMID 16298037)
- BRCA1, CCND1, ESR1 (PMID 20206645)
- FASLG, GZMB, PRF1 (PMID 20145137)
- AR, PGR (PMID 11867264)
- AREG, TFF3 (PMID 16202921)
- CCNE1, E2F1 (PMID 20215421)
- CTSD, TFF1 (PMID 14750165)
- FGF9 (PMID 14602803)
- GJA1 (PMID 29180066)
- H2AZ1 (PMID 20543978)
- HNF1B (PMID 32623698)
- KCNH1 (PMID 19351862)
- MIR30D (PMID 27481218)
- PTTG1 (PMID 18984771)
- TFF2 (PMID 20696891)

Fulvestrant results in increased expression of mRNA:
- AHR, AKAP1, APLF, BCAR1, BCL2L2, BDNF, BMP4, BMP7, CARM1, CCL2, CCN2, CCN5, CITED2, CKB, COMT, CRB2, CTSO, CYP19A1, EFNA5, ESR2, FOS, FOXA1, G6PD, HSP90AA1, IGFBP1, IGFBP5, JUNB, L1CAM, LGALS1, LTF, MAFF, MMP9, NAB2, NCOA1, NCOA2, NCOA3, NCOR1, NCOR2, NR0B1, NR2F6, NR3C1, NR5A2, PTCH1, PTGS2, RALA, S100A5, SAFB, SNAI1, SPP1, TCIM, TFF1, TGFA, THBS1, TM4SF1, TNFRSF11B, WNT5A (PMID 31646340)
- CASP4, CCL5, CCNB1, CDKN1A, CLK1, CNBP, CSF1, DYNLL1, EPHA1, F2R, GABPA, ITGB1, JUN, MAP3K11, PAX5, RAB2A, SOD1, TAF9, TFRC, TOP2A, TUBA1B, ZFX (PMID 12154049)
- ALAD, CCNG2, CLMN, DYRK2, EPHA4, ID3, KYNU, PIK3R3, PLEKHF2, RHBDF1, SSBP2, TFAP2A, TFPI (PMID 26865669)
- ABCC3, AREG, CCN3, CTSD, DLEU2, EFNA1, ERBB2, MMP15, TACC1, UGT1A1, ZNF217 (PMID 15072547)
- CCL20, CXCL3, CXCL8, FST, IL1B, IL24, IL6, PIM1, SERPINB2 (PMID 16298037)
- APOD, ARNT2, CD24, CTSH, NR4A1 (PMID 16514628)
- ATP5F1B, CYCS, ESRRA (PMID 20211987)
- DST, IFI6, MME (PMID 16202921)
- GPER1, MIR21 (PMID 25969534)
- CDK2 (PMID 20215421)
- CYP1A1 (PMID 19901195)
- CYP1B1 (PMID 28985473)
- DMBT1 (PMID 15564322)
- ESR1 (PMID 26877835)
- FOXP3 (PMID 20145137)

Fulvestrant results in decreased expression of protein:
- MYC, SMARCA4, SMARCC2, TP53 (PMID 24169358)
- APOD, AR, TFF1 (PMID 27163517)
- CCNA2, CCND1 (PMID 21367843)
- GZMB, PRF1 (PMID 20145137)
- ESR1 (PMID 11867264)
- ESR2 (PMID 15950373)
- FOXM1 (PMID 20208560)
- GJA1 (PMID 29180066)
- MAPT (PMID 20579400)
- PGR (PMID 20179196)
- PTTG1 (PMID 18984771)
- VDR (PMID 15930183)

Fulvestrant results in increased expression of protein:
- ARID1A, CDK6, SMARCB1, SMARCC1 (PMID 24169358)
- ABCB1, ABCC2 (PMID 24685904)
- CCN3, TACC1 (PMID 18984771)
- ESR2, GPER1 (PMID 28882636)
- AR (PMID 15026081)
- CDKN1B (PMID 21367843)
- ESRRA (PMID 20211987)
- NANOG (PMID 27581495)
- TGFB1 (PMID 20145137)

Fulvestrant affects the methylation of gene:
- AGAP1, AGO3, ATP2C1, CYP1B1, DOK6, MCF2L, MOB2, NBPF10, SALL3, SMYD3, SPRY2 (PMID 31601247)

Fulvestrant results in decreased activity of protein:
- AR (PMID 15316697)
- CYP19A1 (PMID 11850205)
- ESR1 (PMID 16010691)

Fulvestrant results in increased phosphorylation of protein:
- MAPK1, MAPK3 (PMID 24440569)
- IGF1R (PMID 19815064)

Fulvestrant results in decreased secretion of protein:
- PRL (PMID 15950373)
- TFF1 (PMID 9276643)
- TFPI (PMID 17029634)

Fulvestrant results in increased activity of protein:
- AHR (PMID 28985473)
- NR1I2 (PMID 15885729)

Fulvestrant affects the activity of protein:
- EGF (PMID 19395996)
- ESR1 (PMID 15950373)

Fulvestrant binds to protein:
- ESR1 (PMID 11518614)
- ESR2 (PMID 17203231)

Fulvestrant results in increased degradation of protein:
- ESR1 (PMID 15899841)
- PTK2 (PMID 24440569)

Fulvestrant affects the expression of mRNA:
- ESR1 (PMID 20543978)

Fulvestrant results in decreased expression of:
- ESR1 (PMID 24440569)

Fulvestrant results in increased degradation of mRNA:
- ESR1 (PMID 20215421)

Fulvestrant results in increased ubiquitination of protein:
- ESR1 (PMID 12612060)

Fulvestrant affects the expression of protein:
- ESR2 (PMID 19270784)

Fulvestrant affects the localization of protein:
- FOXO3 (PMID 26470790)

Fulvestrant results in decreased phosphorylation of protein:
- RB1 (PMID 21367843)

Fulvestrant results in decreased expression of mRNA alternative form:
- TERT (PMID 19501078)

Interactions in context:
- [bisphenol A co-treated with Fulvestrant] results in increased methylation of AAAS gene (PMID 31601247)
- [bisphenol F co-treated with Fulvestrant] results in increased methylation of AACS gene (PMID 31601247)
- [bisphenol A co-treated with Fulvestrant] results in decreased methylation of AADAC gene (PMID 31601247)
- [bisphenol A co-treated with Fulvestrant] results in decreased methylation of AAK1 gene (PMID 31601247)
- [bisphenol A co-treated with Fulvestrant] results in increased methylation of AAR2 gene (PMID 31601247)
- [bisphenol A co-treated with Fulvestrant] results in decreased methylation of AATK gene (PMID 31601247)
- [bisphenol F co-treated with Fulvestrant] results in increased methylation of ABAT gene (PMID 31601247)
- [bisphenol A co-treated with Fulvestrant] results in decreased methylation of ABCA12 gene (PMID 31601247)
- [bisphenol S co-treated with Fulvestrant] results in increased methylation of ABCA2 gene (PMID 31601247)
- [bisphenol F co-treated with Fulvestrant] results in decreased methylation of ABCA4 gene (PMID 31601247)
- Fulvestrant inhibits the reaction [Ethinyl Estradiol results in increased expression of ABCB1 protein] (PMID 24685904)
- Fulvestrant inhibits the reaction [Genistein results in increased expression of ABCB1 protein] (PMID 24685904)
- [bisphenol A co-treated with Fulvestrant] results in increased methylation of ABCB11 gene (PMID 31601247)
- [bisphenol F co-treated with Fulvestrant] results in increased methylation of ABCB4 gene (PMID 31601247)
- [bisphenol A co-treated with Fulvestrant] results in decreased methylation of ABCB5 gene (PMID 31601247)
- [bisphenol A co-treated with Fulvestrant] results in increased methylation of ABCC11 gene (PMID 31601247)
- Fulvestrant inhibits the reaction [Estradiol results in decreased expression of ABCC11 mRNA] (PMID 18310281)
- [bisphenol A co-treated with Fulvestrant] results in increased methylation of ABCC2 gene (PMID 31601247)
- Fulvestrant inhibits the reaction [Ethinyl Estradiol results in increased expression of ABCC2 protein] (PMID 24685904)
- Fulvestrant inhibits the reaction [Genistein results in increased expression of ABCC2 protein] (PMID 24685904)
- [bisphenol A co-treated with Fulvestrant] results in decreased methylation of ABCC4 gene (PMID 31601247)
- [bisphenol S co-treated with Fulvestrant] results in increased methylation of ABCF1 gene (PMID 31601247)
- ABCG2 affects the susceptibility to Fulvestrant (PMID 24169358)
- Fulvestrant affects the reaction [4-nonylphenol results in decreased expression of ABCG2 protein] (PMID 27036933)
- Fulvestrant affects the reaction [bisphenol A results in decreased expression of ABCG2 protein] (PMID 27036933)
- Fulvestrant affects the reaction [Estradiol results in decreased expression of ABCG2 protein] (PMID 27036933)
- Fulvestrant inhibits the reaction [bisphenol A results in decreased expression of ABCG2 mRNA] (PMID 34537452)
- Fulvestrant inhibits the reaction [bisphenol A results in decreased expression of ABCG2 protein] (PMID 34537452)
- Fulvestrant inhibits the reaction [[Estradiol co-treated with Testosterone] results in increased expression of ABCG2 mRNA] (PMID 17823853)
- Fulvestrant inhibits the reaction [[Estradiol co-treated with Testosterone] results in increased expression of ABCG2 protein] (PMID 17823853)
- Fulvestrant inhibits the reaction [Estriol results in increased expression of ABCG2 mRNA] (PMID 17823853)
- Fulvestrant inhibits the reaction [Estriol results in increased expression of ABCG2 protein] (PMID 17823853)
- Fulvestrant inhibits the reaction [Genistein results in decreased expression of ABCG2 protein] (PMID 26850786)
- [bisphenol A co-treated with Fulvestrant] results in decreased methylation of ABHD1 gene (PMID 31601247)
- [bisphenol A co-treated with Fulvestrant] results in increased methylation of ABHD15 gene (PMID 31601247)
- [bisphenol A co-treated with Fulvestrant] results in decreased methylation of ABHD16A gene (PMID 31601247)
- [bisphenol A co-treated with Fulvestrant] results in decreased methylation of ABHD17A gene (PMID 31601247)
- [bisphenol A co-treated with Fulvestrant] results in decreased methylation of ABHD6 gene (PMID 31601247)
- [bisphenol A co-treated with Fulvestrant] results in increased methylation of ABI3BP gene (PMID 31601247)
- [bisphenol A co-treated with Fulvestrant] affects the methylation of ABL1 gene (PMID 31601247)
- [bisphenol A co-treated with Fulvestrant] results in increased methylation of ABLIM3 gene (PMID 31601247)
- [bisphenol F co-treated with Fulvestrant] results in increased methylation of ABLIM3 gene (PMID 31601247)
- [bisphenol A co-treated with Fulvestrant] results in increased methylation of ABR gene (PMID 31601247)
- [bisphenol A co-treated with Fulvestrant] results in increased methylation of ABT1 gene (PMID 31601247)
- [bisphenol A co-treated with Fulvestrant] results in decreased methylation of ACAD8 gene (PMID 31601247)
- [bisphenol S co-treated with Fulvestrant] results in decreased methylation of ACAD9 gene (PMID 31601247)
- [bisphenol A co-treated with Fulvestrant] results in decreased methylation of ACADS gene (PMID 31601247)
- [bisphenol A co-treated with Fulvestrant] results in increased methylation of ACADVL gene (PMID 31601247)
- [bisphenol A co-treated with Fulvestrant] results in increased methylation of ACAT2 gene (PMID 31601247)
- [bisphenol A co-treated with Fulvestrant] results in increased methylation of ACIN1 gene (PMID 31601247)
- [bisphenol F co-treated with Fulvestrant] results in decreased methylation of ACKR3 gene (PMID 31601247)
- [bisphenol A co-treated with Fulvestrant] results in increased methylation of ACOT1 gene (PMID 31601247)
- [bisphenol A co-treated with Fulvestrant] results in increased methylation of ACOT11 gene (PMID 31601247)
- [bisphenol A co-treated with Fulvestrant] results in increased methylation of ACOT7 gene (PMID 31601247)
- [bisphenol A co-treated with Fulvestrant] results in decreased methylation of ACP4 gene (PMID 31601247)
- [bisphenol A co-treated with Fulvestrant] results in increased methylation of ACRBP gene (PMID 31601247)
- [bisphenol A co-treated with Fulvestrant] results in increased methylation of ACSF2 gene (PMID 31601247)
- [bisphenol A co-treated with Fulvestrant] results in increased methylation of ACSL1 gene (PMID 31601247)
- [bisphenol F co-treated with Fulvestrant] results in decreased methylation of ACSL6 gene (PMID 31601247)
- [bisphenol A co-treated with Fulvestrant] results in decreased methylation of ACSM6 gene (PMID 31601247)
- [bisphenol A co-treated with Fulvestrant] results in increased methylation of ACSS1 gene (PMID 31601247)
- [bisphenol A co-treated with Fulvestrant] results in decreased methylation of ACTN2 gene (PMID 31601247)
- [bisphenol A co-treated with Fulvestrant] results in increased methylation of ACTN4 gene (PMID 31601247)
- [bisphenol S co-treated with Fulvestrant] results in increased methylation of ACTR1B gene (PMID 31601247)
- [bisphenol A co-treated with Fulvestrant] results in increased methylation of ACTR3B gene (PMID 31601247)
- [bisphenol A co-treated with Fulvestrant] results in decreased methylation of ADAD2 gene (PMID 31601247)
- [bisphenol A co-treated with Fulvestrant] results in increased methylation of ADAM10 gene (PMID 31601247)
- [bisphenol A co-treated with Fulvestrant] results in increased methylation of ADAM7 gene (PMID 31601247)
- [bisphenol A co-treated with Fulvestrant] results in increased methylation of ADAMTS14 gene (PMID 31601247)
- [bisphenol A co-treated with Fulvestrant] results in decreased methylation of ADAMTS17 gene (PMID 31601247)
- [bisphenol A co-treated with Fulvestrant] results in decreased methylation of ADAMTS18 gene (PMID 31601247)
- [bisphenol A co-treated with Fulvestrant] results in increased methylation of ADAMTS19 gene (PMID 31601247)
- [bisphenol A co-treated with Fulvestrant] results in decreased methylation of ADAMTS2 gene (PMID 31601247)
- [bisphenol A co-treated with Fulvestrant] results in increased methylation of ADAMTS3 gene (PMID 31601247)
- [bisphenol F co-treated with Fulvestrant] results in decreased methylation of ADAMTS3 gene (PMID 31601247)
- [bisphenol A co-treated with Fulvestrant] results in decreased methylation of ADAMTS5 gene (PMID 31601247)
- [bisphenol F co-treated with Fulvestrant] results in decreased methylation of ADAMTS5 gene (PMID 31601247)
- [bisphenol A co-treated with Fulvestrant] results in increased methylation of ADAMTS8 gene (PMID 31601247)
- [bisphenol A co-treated with Fulvestrant] results in increased methylation of ADAMTSL1 gene (PMID 31601247)
- [bisphenol F co-treated with Fulvestrant] results in increased methylation of ADAP1 gene (PMID 31601247)
- [bisphenol F co-treated with Fulvestrant] results in increased methylation of ADARB2 gene (PMID 31601247)
- [bisphenol A co-treated with Fulvestrant] results in increased methylation of ADCY5 gene (PMID 31601247)
- [bisphenol A co-treated with Fulvestrant] results in increased methylation of ADGRA3 gene (PMID 31601247)
- [bisphenol S co-treated with Fulvestrant] affects the methylation of ADGRA3 gene (PMID 31601247)
- [bisphenol A co-treated with Fulvestrant] results in decreased methylation of ADGRB2 gene (PMID 31601247)
- [bisphenol A co-treated with Fulvestrant] results in increased methylation of ADGRD1 gene (PMID 31601247)
- [bisphenol A co-treated with Fulvestrant] results in decreased methylation of ADGRD2 gene (PMID 31601247)
- [bisphenol A co-treated with Fulvestrant] results in increased methylation of ADGRF2P gene (PMID 31601247)
- [bisphenol A co-treated with Fulvestrant] affects the methylation of ADGRL2 gene (PMID 31601247)
- [bisphenol A co-treated with Fulvestrant] results in decreased methylation of ADGRL4 gene (PMID 31601247)
- [bisphenol A co-treated with Fulvestrant] results in decreased methylation of ADGRV1 gene (PMID 31601247)
- [bisphenol F co-treated with Fulvestrant] results in decreased methylation of ADGRV1 gene (PMID 31601247)
- [bisphenol A co-treated with Fulvestrant] results in increased methylation of ADH1B gene (PMID 31601247)
- [bisphenol S co-treated with Fulvestrant] results in increased methylation of ADI1 gene (PMID 31601247)
- [bisphenol A co-treated with Fulvestrant] results in increased methylation of ADK gene (PMID 31601247)
- [bisphenol F co-treated with Fulvestrant] results in increased methylation of ADORA1 gene (PMID 31601247)
- Fulvestrant inhibits the reaction [arsenite results in increased expression of ADORA1 mRNA] (PMID 31646340)
- Fulvestrant inhibits the reaction [Cadmium results in increased expression of ADORA1 mRNA] (PMID 31646340)
- Fulvestrant inhibits the reaction [Estradiol results in increased expression of ADORA1 mRNA] (PMID 31646340)
- [bisphenol A co-treated with Fulvestrant] results in increased methylation of ADPRH gene (PMID 31601247)
- [bisphenol A co-treated with Fulvestrant] results in decreased methylation of ADRA1D gene (PMID 31601247)
- [bisphenol A co-treated with Fulvestrant] results in increased methylation of ADRB3 gene (PMID 31601247)
- [bisphenol A co-treated with Fulvestrant] results in decreased methylation of ADTRP gene (PMID 31601247)
- [bisphenol A co-treated with Fulvestrant] results in increased methylation of AFF1 gene (PMID 31601247)
- [bisphenol A co-treated with Fulvestrant] results in increased methylation of AFF2 gene (PMID 31601247)
- [bisphenol A co-treated with Fulvestrant] results in increased methylation of AFF3 gene (PMID 31601247)
- [bisphenol A co-treated with Fulvestrant] results in decreased methylation of AFG3L1P gene (PMID 31601247)
- [bisphenol A co-treated with Fulvestrant] affects the methylation of AFTPH gene (PMID 31601247)
- [bisphenol F co-treated with Fulvestrant] results in increased methylation of AFTPH gene (PMID 31601247)
- [bisphenol A co-treated with Fulvestrant] affects the methylation of AGAP1 gene (PMID 31601247)
- [bisphenol S co-treated with Fulvestrant] results in increased methylation of AGAP1 gene (PMID 31601247)
- [bisphenol A co-treated with Fulvestrant] results in increased methylation of AGAP2 gene (PMID 31601247)
- [bisphenol A co-treated with Fulvestrant] affects the methylation of AGBL4 gene (PMID 31601247)
- Fulvestrant inhibits the reaction [Estradiol results in increased expression of AGER protein] (PMID 15878629)
- [bisphenol A co-treated with Fulvestrant] results in increased methylation of AGPAT1 gene (PMID 31601247)
- [bisphenol A co-treated with Fulvestrant] results in increased methylation of AGPAT3 gene (PMID 31601247)
- [bisphenol F co-treated with Fulvestrant] results in increased methylation of AGPAT3 gene (PMID 31601247)
- [bisphenol S co-treated with Fulvestrant] results in increased methylation of AGPAT4 gene (PMID 31601247)
- AGR2 protein affects the susceptibility to Fulvestrant (PMID 20525379)
- [bisphenol A co-treated with Fulvestrant] results in increased methylation of AGRN gene (PMID 31601247)
- Fulvestrant inhibits the reaction [bisphenol A results in increased expression of AGT mRNA] (PMID 30677511)
- [bisphenol A co-treated with Fulvestrant] results in increased methylation of AGTR1 gene (PMID 31601247)
- Fulvestrant inhibits the reaction [Estradiol results in increased expression of AHR protein] (PMID 28618207)
- Fulvestrant promotes the reaction [formononetin results in increased activity of AHR protein] (PMID 28985473)
- [Fulvestrant results in increased activity of AHR protein] which results in increased expression of CYP1A1 mRNA (PMID 19901195)
- [bisphenol A co-treated with Fulvestrant] results in increased methylation of AHRR gene (PMID 31601247)
- [bisphenol A co-treated with Fulvestrant] results in increased methylation of AHSA2P gene (PMID 31601247)
- [bisphenol A co-treated with Fulvestrant] results in decreased methylation of AIF1L gene (PMID 31601247)
- [bisphenol S co-treated with Fulvestrant] results in increased methylation of AIFM1 gene (PMID 31601247)
- [bisphenol A co-treated with Fulvestrant] results in increased methylation of AIMP2 gene (PMID 31601247)
- [bisphenol A co-treated with Fulvestrant] results in decreased methylation of AIRIM gene (PMID 31601247)
- [bisphenol A co-treated with Fulvestrant] affects the methylation of AJAP1 gene (PMID 31601247)
- [bisphenol A co-treated with Fulvestrant] results in increased methylation of AK4 gene (PMID 31601247)
- [bisphenol S co-treated with Fulvestrant] results in decreased methylation of AK4 gene (PMID 31601247)
- [bisphenol A co-treated with Fulvestrant] results in increased methylation of AK5 gene (PMID 31601247)
- arsenite inhibits the reaction [Fulvestrant results in increased expression of AKAP1 mRNA] (PMID 31646340)
- Estradiol inhibits the reaction [Fulvestrant results in increased expression of AKAP1 mRNA] (PMID 31646340)
- Fulvestrant inhibits the reaction [arsenite results in increased expression of AKAP1 mRNA] (PMID 31646340)
- [bisphenol F co-treated with Fulvestrant] results in increased methylation of AKAP12 gene (PMID 31601247)
- [bisphenol F co-treated with Fulvestrant] results in increased methylation of AKAP13 gene (PMID 31601247)
- [bisphenol A co-treated with Fulvestrant] results in decreased methylation of AKAP6 gene (PMID 31601247)
- [bisphenol A co-treated with Fulvestrant] results in decreased methylation of AKAP7 gene (PMID 31601247)
- [bisphenol F co-treated with Fulvestrant] results in decreased methylation of AKAP9 gene (PMID 31601247)
- [bisphenol A co-treated with Fulvestrant] results in decreased methylation of AKNAD1 gene (PMID 31601247)
- [bisphenol A co-treated with Fulvestrant] results in increased methylation of AKR1C6P gene (PMID 31601247)
- [bisphenol A co-treated with Fulvestrant] results in decreased methylation of AKR7A2 gene (PMID 31601247)
- [Fulvestrant co-treated with 4-(6-bromo-1,3-benzodioxol-5-yl)-3a,4,5,9b-3H-cyclopenta(c)quinoline] inhibits the reaction [Estradiol results in increased phosphorylation of AKT1 protein] (PMID 28882636)
- Fulvestrant inhibits the reaction [[bisphenol A co-treated with ESR1 protein] results in increased phosphorylation of AKT1 protein] (PMID 18767177)
- Fulvestrant inhibits the reaction [bisphenol AF results in increased phosphorylation of AKT1 protein] (PMID 30590302, 31059536)
- Fulvestrant inhibits the reaction [bisphenol A results in increased phosphorylation of AKT1 protein] (PMID 19956873)
- Fulvestrant inhibits the reaction [Cadmium Chloride results in increased phosphorylation of AKT1 protein] (PMID 17125913)
- Fulvestrant inhibits the reaction [Cadmium results in increased phosphorylation of AKT1 protein] (PMID 17125913)
- Fulvestrant inhibits the reaction [Diethylhexyl Phthalate results in increased phosphorylation of AKT1 protein] (PMID 19956873)
- Fulvestrant inhibits the reaction [Estradiol results in increased phosphorylation of AKT1 protein] (PMID 16168102, 23000059)
- Fulvestrant inhibits the reaction [ginsenoside Rb1 results in increased phosphorylation of AKT1 protein] (PMID 19781563)
- Fulvestrant inhibits the reaction [puerarin results in increased phosphorylation of AKT1 protein] (PMID 21884717)
- Fulvestrant inhibits the reaction [tetrachlorodian results in increased phosphorylation of AKT1 protein] (PMID 33582643)
- [bisphenol A co-treated with Fulvestrant] results in increased methylation of AKT1S1 gene (PMID 31601247)
- [bisphenol A co-treated with Fulvestrant] results in increased methylation of AKT3 gene (PMID 31601247)
- [bisphenol S co-treated with Fulvestrant] results in decreased methylation of AKTIP gene (PMID 31601247)
- [bisphenol A co-treated with Fulvestrant] results in increased methylation of ALDH16A1 gene (PMID 31601247)
- [bisphenol F co-treated with Fulvestrant] results in increased methylation of ALDH16A1 gene (PMID 31601247)
- [bisphenol A co-treated with Fulvestrant] results in increased methylation of ALDH1A2 gene (PMID 31601247)
- [bisphenol F co-treated with Fulvestrant] results in increased methylation of ALDH3B1 gene (PMID 31601247)
- [bisphenol A co-treated with Fulvestrant] results in increased methylation of ALDH3B2 gene (PMID 31601247)
- [bisphenol F co-treated with Fulvestrant] results in increased methylation of ALDH9A1 gene (PMID 31601247)
- [bisphenol F co-treated with Fulvestrant] results in increased methylation of ALG12 gene (PMID 31601247)
- [bisphenol A co-treated with Fulvestrant] affects the methylation of ALK gene (PMID 31601247)
- [bisphenol A co-treated with Fulvestrant] results in decreased methylation of ALKAL1 gene (PMID 31601247)
